MAP2
Organism: Homo sapiens
Identifier: P11137
Protein name: Microtubule-associated protein 2

Regulation collected from pathway and interaction resources:
- PRKACA (cAMP-dependent protein kinase catalytic subunit alpha) activates (majority of sources) or inhibits MAP2 [CA1, Cui2007, HPRD, HPRD-phos, PhosphoPoint, PhosphoSite, SIGNOR, Wang, iPTMnet, phosphoELM; PMID 12369833, 2561875, 8391085, 11029056, 33526823]
- CAMK2A (Calcium/calmodulin-dependent protein kinase type II subunit alpha) activates MAP2 [CA1, Cui2007, Wang; PMID 2561875, 7890745, 9341200]
- FYN (Tyrosine-protein kinase Fyn) activates MAP2 [HPRD, LMPID, PhosphoNetworks, PhosphoPoint, PhosphoSite, RLIMS-P, SPIKE, Wang, iPTMnet, phosphoELM; PMID 15536091, 11546790, 16145685]
- MARK1 (Serine/threonine-protein kinase MARK1) inhibits MAP2 [HPRD, PhosphoPoint, PhosphoSite, SIGNOR, SPIKE, iPTMnet, phosphoELM; PMID 8631898, 10542369]
- PPP3R1 (Calcineurin subunit B type 1) inhibits MAP2 [CA1; PMID 2987415, 8393539]
- PRKCA (Protein kinase C alpha type) activates MAP2 [CA1, Cui2007, NetworKIN, Wang; PMID 2561875, 17570479]
- ATM (Serine-protein kinase ATM) acts on MAP2 [SPIKE; PMID 17525332]
- CAPN1 (Calpain-1 catalytic subunit) inhibits MAP2 [CA1, Cui2007, Wang; PMID 8391085]
- DPYSL5 (Dihydropyrimidinase-related protein 5) inhibits MAP2 [SIGNOR; PMID 25040932]
- KNDC1 (Kinase non-catalytic C-lobe domain-containing protein 1) activates MAP2 [SIGNOR; PMID 17984326]
- LYN (Tyrosine-protein kinase Lyn) activates MAP2 [PhosphoNetworks, PhosphoSite, Wang, iPTMnet, phosphoELM; PMID 15536091]
- MARK4 (MAP/microtubule affinity-regulating kinase 4) acts on MAP2 [HPRD, PhosphoPoint; PMID 14594945]
- TTBK1 (Tau-tubulin kinase 1) acts on MAP2 [HPRD, PhosphoPoint; PMID 7556643]
- Signalling regulators without a cited paper, each inhibits MAP2: BRSK1, BRSK2, MARK2, PPP3CA [Wang]
- Signalling regulators without a cited paper, each activates MAP2: FGF2 [Wang]
- HES1 (Transcription factor HES-1) represses transcription of MAP2 [ExTRI, Pavlidis2021, TRRUST, DoRothEA confidence D; PMID 16916793, 19880519]
- AR (Androgen receptor) regulates transcription of MAP2 [HOCOMOCO, HTRIdb, ReMap, DoRothEA confidence C; PMID 20610535]
- CHD8 (ATP-dependent chromatin remodeler CHD8) represses transcription of MAP2 [SIGNOR; PMID 32839322]
- FOXP3 (Forkhead box protein P3) regulates transcription of MAP2 [HTRIdb; PMID 20554955]
- HOXA1 (Homeobox protein Hox-A1) induces transcription of MAP2 [ExTRI, NTNU.Curated; PMID 18512762]
- NEUROD1 (Neurogenic differentiation factor 1) induces transcription of MAP2 [ExTRI, NTNU.Curated; PMID 16916793]
- TP53 (Cellular tumor antigen p53) induces transcription of MAP2 [ExTRI, NTNU.Curated, PAZAR, DoRothEA confidence D; PMID 20598227]
- hsa-miR-26a-5p targets the mRNA of MAP2 [miRTarBase; PMID 32290095]
- Phosphorylation at Tyr50 by FYN [PhosphoSite]
- Phosphorylation at Tyr67 by FYN [KEA, PhosphoNetworks, PhosphoSite, RLIMS-P, phosphoELM; PMID 15536091]; LYN [KEA, PhosphoNetworks, PhosphoSite, phosphoELM; PMID 15536091]
- Phosphorylation at Ser184 by MARK1 [KEA; PMID 8631898]
- Phosphorylation at Ser319 by PRKACA [HPRD, KEA; PMID 11029056]
- Phosphorylation at Ser323 by MARK1 [KEA; PMID 8631898]
- Phosphorylation at Ser354 by MARK1 [KEA; PMID 8631898]
- Phosphorylation at Ser385 by MARK1 [HPRD, KEA; PMID 8631898]
- Phosphorylation at Ser439 by MARK1 [KEA; PMID 8631898]
- Phosphorylation at Ser443 by MARK1 [KEA; PMID 8631898]
- Phosphorylation at Ser446 by MARK1 [KEA; PMID 8631898]
- Phosphorylation at Ser474 by MARK1 [KEA; PMID 8631898]
- Phosphorylation at Ser1540 by MARK1 [HPRD, KEA, PhosphoSite, SIGNOR; PMID 8631898]
- Phosphorylation at Ser1675 by PRKACA [HPRD, KEA, PhosphoSite; PMID 11029056]
- Phosphorylation at Ser1679 by MARK1 [HPRD, KEA, PhosphoSite, SIGNOR; PMID 8631898]; PRKACA [HPRD, PhosphoSite, SIGNOR; PMID 11029056]
- Phosphorylation at Ser1710 by MARK1 [HPRD, KEA, PhosphoSite, SIGNOR; PMID 8631898]; PRKACA [HPRD, PhosphoSite, SIGNOR; PMID 11029056]
- Phosphorylation at Ser1742 by PRKACA [SIGNOR; PMID 11029056]
- Phosphorylation at Ser1782 by PRKACA [HPRD, PhosphoSite, SIGNOR, phosphoELM; PMID 11029056]
- Phosphorylation at Ser1795 by MARK1 [HPRD, KEA, PhosphoSite, SIGNOR, phosphoELM; PMID 8631898]
- Phosphorylation at Ser1799 by MARK1 [HPRD, KEA, PhosphoSite, SIGNOR; PMID 8631898]
- Phosphorylation at Ser1802 by MARK1 [HPRD, KEA, PhosphoSite, SIGNOR, phosphoELM; PMID 8631898]
- Binding partners, no direction known: CACNA1C [CA1, Cui2007, Wang; PMID 10514522]; MDM2 [HINT, Lit-BM-17; PMID 20195357, 24124579]; MYO7A [HPRD, SPIKE; PMID 11171103]; PRKAR2A [DIP, HPRD; PMID 2147685, 2561973, 2701845]; TUBA1A [BioGRID, CA1; PMID 2777757, 7591286, 11278895]; TUBB [Cui2007, Wang]

Intercellular roles and location: intracellular